Reaction: 1-22:6(4Z,7Z,10Z,13Z,16Z,19Z)-2-lysophosphatidylcholine (MNXM1091655) + tetradecanoate (MNXM314) = Phosphatidylcholine(22:6(4Z,7Z,10Z,13Z,16Z,19Z)/14:0) (MNXM1093809) + H2O (WATER)
Not balanced or not checked.
Compounds:
- 1-22:6(4Z,7Z,10Z,13Z,16Z,19Z)-2-lysophosphatidylcholine (MNXM1091655; biggM:1agpc226)
- tetradecanoate (MNXM314; chebi:30807), C14H27O2, charge -1, SMILES CCCCCCCCCCCCCC(=O)[O-]
- Phosphatidylcholine(22:6(4Z,7Z,10Z,13Z,16Z,19Z)/14:0) (MNXM1093809; biggM:pc226n3140)
- H2O (WATER; mnx:WATER), H2O, charge 0, SMILES [H]O[H]

The same reaction in each source database:
- BiGG: H+ + Tetradecanoate (n-C14:0) + 1-22:6(4Z,7Z,10Z,13Z,16Z,19Z)-2-lysophosphatidylcholine = H2O H2O + Phosphatidylcholine(22:6(4Z,7Z,10Z,13Z,16Z,19Z)/14:0)

Names: Phospholipase A2 (22:6(4Z,7Z,10Z,13Z,16Z,19Z)/14:0) (phosphatidylcholine)

Source identifiers: BiGG PLA2PC_DHA_MYRS_c
MetaNetX MNXR160855
